EC 3.4.21.89: Signal peptidase I (BRENDA) (part 5 of 8)
Reaction: Cleavage of hydrophobic, N-terminal signal or leader sequences

Specific activity:
- continuous fluorometric assay for specific activity measurements; Staphylococcus aureus [Rao 2009]
- specific activity 471 units/mg, 1 unit is DELTA A/min x total assay volume/sample volume x E 410 nm x light path (cm) where the extinction coefficient E of the product p-nitroanilide at 410 nm is 9.75 and the light path is 0.53 cm; Pseudomonas aeruginosa [Engel 1998]
- 13.6 µmol/min/mg; Escherichia coli [Ichihara 1986]

Function:
- if an N-terminal glutamine residue is exposed as a result of proteolysis, e.g. signal peptide proteolysis by signal peptidase 1, this glutamine residue has a tendency to cyclize to diglutamate, with release of ammonia as a side product. The transamidation reaction is thought to initiate with nucleophilic attack of the alpha-amino group on the carbonyl group of the side chain carboxamide, followed by collapse of the oxyanion intermediate and protonation of the leaving epsilon-amino group. Glutamine cyclization to diglutamate can occur spontaneously. The reaction is facilitated by inorganic catalysts such as phosphate ions serving as the proton shuttle, or can be catalyzed enzymatically by glutaminyl cyclases (QCs); Porphyromonas gingivalis [Bochtler 2018]
- proper maturation of lumenal proteins may be a key process for correct assembly of thylakoids; Arabidopsis thaliana [Shipman-Roston 2010]
- the energy requirement of integration of Plsp1 into isolated chloroplast membranes are satified by ATP hydrolysis. The C-terminal portion of Plsp1 including catalytic residues is predicted to form a hydrophobic surface at the trans-side of the membrane; Arabidopsis thaliana [Endow 2015]
- evolution (Escherichia coli and Bacillus subtilis primarily express a signal peptidase I contains a serine-lysine catalytic dyad, whilst those of archaeal and eukaryotic origin generally have a serine-histidine catalytic dyad); Methanococcus voltae, Sulfurisphaera tokodaii, Saccharomyces cerevisiae [Zalucki 2017]
- evolution (Escherichia coli and Bacillus subtilis primarily express a signal peptidase I contains a serine-lysine catalytic dyad, whilst those of archaeal and eukaryotic origin generally have a serine-histidine catalytic dyad. Bacillus subtilis contains five chromosomally encoded signal peptidases); Bacillus subtilis [Zalucki 2017]
- evolution (Escherichia coli and Bacillus subtilis primarily express a signal peptidase I that contains a serine-lysine catalytic dyad, whilst those of archaeal and eukaryotic origin generally have a serine-histidine catalytic dyad); Escherichia coli [Zalucki 2017]
- evolution (bacterial type I signal peptidase is evolutionarily related to the penicillin-binding proteins (PBPs)); Staphylococcus epidermidis, Yersinia pestis, Escherichia coli [Yeh 2018]
- evolution (evolutionary adaptation from the ribosome-dependent co-translational insertion to the chaperone-dependent post-translational transport of SPase I); Arabidopsis thaliana [Endow 2015]
- malfunction (Staphylococcus aureus bacteria lacking the SPase I SpsB are viable and able to grow in vitro when overexpressing a native gene cassette encoding for a putative ABC transporter. This transporter apparently compensates for SpsB's essential function by mediating alternative cleavage of a subset of proteins at a site distinct from the SpsB-cleavage site, leading to SpsB-independent secretion); Staphylococcus aureus [Hazenbos 2017]
- malfunction (potential consequences of SPase inhibition on bacterial virulence, overview. The antivirulence effects of inhibiting SPase are expected due to the many proteinaceous virulence factors that rely on SPase for processing into functional forms. SPase inhibition results in the accumulation of unprocessed proteins in the cytoplasmic membrane, which eventually causes it to lose its integrity and leads to cell death); Streptococcus pneumoniae, Streptococcus agalactiae, Corynebacterium diphtheriae, Actinomyces sp., Enterococcus sp., Escherichia coli, Streptococcus gallolyticus, Pseudomonas aeruginosa, Staphylococcus aureus, Staphylococcus epidermidis, Bacillus cereus, Lacticaseibacillus rhamnosus, Streptococcus pyogenes, Bacillus anthracis, Clostridioides difficile, Enterococcus faecalis [Walsh 2016]
- malfunction (potential consequences of SPase inhibition on bacterial virulence, overview. The antivirulence effects of inhibiting SPase are expected due to the many proteinaceous virulence factors that rely on SPase for processing into functional forms. SPase inhibition results in the accumulation of unprocessed proteins in the cytoplasmic membrane, which eventually causes it to lose its integrity and leads to cell death. Deletion of sipZ results in an almost complete loss of infectivity in a mouse model); Listeria monocytogenes [Walsh 2016]
- malfunction (the biofilm mutant, DELTASSA_0351, is deficient in type I signal peptidase (SPase), phenotype, overview. Proteomic analysis of mutant strain DELTASSA_0351, list of transcripts that are differentially regulated in DELTASSA_0351); Streptococcus sanguinis [Aynapudi 2017]
- metabolism (SPase may influence flagellar assembly and type IV secretion systems (T4SSs), as components of the translocation machinery itself are predicted to require SPase processing.79,80 For example, the T4SS mediates the direct transfer of proteins into target cells, but is perhaps best known for its role in the direct transfer of DNA, as this has been implicated as a primary means by which bacteria acquire foreign DNA leading to antibiotic resistance); Enterococcus faecalis [Walsh 2016]
- physiological function (Plsp1 is vital for proper thylakoid development in Arabidopsis thaliana chloroplasts. Plsp1 is also necessary for processing of an envelope protein, Toc75, and a thylakoid lumenal protein, OE33); Arabidopsis thaliana [Shipman-Roston 2010]
- physiological function (SPase I is responsible for removing the signal peptide from secretory pre-proteins and releasing mature proteins to cellular or extra-cellular space. SPase I may have an important role in Leishmania infectivity, e.g. in differentiation and survival of amastigotes); Leishmania major [Taheri 2010]
- physiological function (bacterial SPases I play a key role in protein secretion as they are responsible for the cleavage of signal peptides from secreted proteins); Staphylococcus epidermidis [Bockstael 2009a]
- physiological function (deletion of membrane-bound signal peptidases SipX, SipY and SipZ and construction of SipX/SipY and SipY/SipZ double mutants. The amounts of listeriolysin O, phosphatidylcholine phospholipase C and zinc metalloproteinase Mpl in the extracellular milieu are significantly decreased upon inactivation of SipZ. For the majority of the Sec-secreted exoproteins identified, protein secretion is not affected by the inactivation of one or two of the signal peptidases); Listeria monocytogenes [Renier 2015]
- physiological function (exported proteins require an N-terminal signal peptide to direct them from the cytoplasm to the periplasm. Once the protein has been translocated across the cytoplasmic membrane, the signal peptide is cleaved by a signal peptidase, allowing the remainder of the protein to fold into its mature state in the periplasm. Signal peptidase I (LepB) cleaves non-lipoproteins and recognises the sequence Ala-X-Ala. Amino acids present at the N-terminus of mature, exported proteins affect the efficiency at which the protein is exported); Escherichia coli [Musik 2019]
- physiological function (gene is essential for viability); Pseudomonas aeruginosa [Waite 2012]
- physiological function (gene is essential, and reduced lepB expression is detrimental to growth); Mycobacterium tuberculosis [Ollinger 2012]
- physiological function (involvement of signal peptidase I in Streptococcus sanguinis biofilm formation. Streptococcus sanguinis, a Gram-positive bacterium, is one of the most abundant species of the oral microbiota and it contributes to biofilm development in the oral cavity); Streptococcus sanguinis [Aynapudi 2017]
- physiological function (proteins that carry a type I signal peptide are released from their membrane anchored signal peptide by signal peptidase I (SPI). They can then remain in the periplasm, or be transported further. In Bacteroidetes, signal peptide cleavage exposes N-terminal glutamine residues in most signal peptidase I (SPI) substrates. The newly exposed glutamines are cyclized to pyroglutamate (also termed 5-oxoproline) residues. Porphyromonas gingivalis SPI substrates typically have a glutamine residue downstream of the SPI cleavage site. A Gln residue downstream of the SPI cleavage site affects RgpA, but not RgpB and Kgp gingipains secretion); Porphyromonas gingivalis [Bochtler 2018]
- physiological function (signal peptides direct proteins from the cytoplasm to the periplasm. These N-terminal peptides are cleaved upon entry to the periplasm by either signal peptidase I, or signal peptidase II for lipoproteins. Signal peptidase I is a serine protease that has either a serine-lysine or serine-histidine catalytic dyad present in the active site. The recognition site for signal peptide cleavage by signal peptidase I has been defined primarily by an Ala-X-Ala motif at the C-terminal end of the signal peptide, one amino acid away from the cleavage site); Methanococcus voltae, Sulfurisphaera tokodaii, Escherichia coli, Bacillus subtilis, Saccharomyces cerevisiae [Zalucki 2017]
- physiological function (the enzyme cleaves off the signal peptide from secreted proteins, making it essential for protein secretion, and hence for bacterial cell viability); Staphylococcus epidermidis [Bockstael 2009b]
- physiological function (the gene is not essential for viability. Similar growth rates are observed for the PA1303 deletion mutant and the wild-type, and in stationary-phase cells no obvious changes in cell morphology are found. Chromosomal deletion mutation leads to the increased secretion of extracellular proteins, increased N-butanoyl homoserine lactone production and influences several quorum-sensing-controlled phenotypic traits, including swarming motility and the production of rhamnolipid and elastinolytic activity); Pseudomonas aeruginosa [Waite 2012]
- physiological function (type I signal peptidase (SPase I) mediates the final step of bacterial secretion, by cleaving proteins at their signal peptide once they are translocated by the Sec or twin-arginine (Tat) translocon. SPase I is important for viability in multiple bacterial pathogens. SpsB cleavage of the signal (or leader) peptide allows protein release from the membrane. A potential distinct secretion system involving an ABC transporter in Staphylococcus aureus is able to bypass the nominal essentiality of SpsB, overview); Staphylococcus aureus [Hazenbos 2017]
- physiological function (type I signal peptidase (SPase) is an essential part of the secretion apparatus. Its proteolytic activity is required to release proteins from their N-terminal leader sequence, which remain membrane bound after the preprotein translocates across the cytoplasmic membrane. Before the protein achieves its mature form, the Sec machinery recognizes the signal peptide and translocates the pre-protein across the cytoplasmic membrane, during which time the lipophilic region of the signal peptide becomes embedded in the cytoplasmic membrane. SPase then cleaves the signal peptide to release the protein. SPase also functions at the terminal step of the twin-arginine translocase (Tat) pathway. The Tat pathway is functionally similar to the Sec pathway, but it recognizes signal peptides containing a highly conserved R-R motif, and its pre-protein cargo fold prior to translocation across the cytoplasmic membrane. But SPase has also relevant biological functions outside of mediating secretion. SPase is required for virulence. As is common with Gram-positive bacteria, the genome of Listeria monocytogenes includes three separate SPase genes (SipX, SipY, and SipZ) that each play distinct roles in virulence. SPase processes components of multimeric secretion systems. SPase plays an essential role in the assembly of multiple secretion systems through the processing of secretins, which are large, multimeric proteins that localize to the outer membrane); Listeria monocytogenes [Walsh 2016]
- physiological function (type I signal peptidase (SPase) is an essential part of the secretion apparatus. Its proteolytic activity is required to release proteins from their N-terminal leader sequence, which remain membrane bound after the preprotein translocates across the cytoplasmic membrane. Before the protein achieves its mature form, the Sec machinery recognizes the signal peptide and translocates the pre-protein across the cytoplasmic membrane, during which time the lipophilic region of the signal peptide becomes embedded in the cytoplasmic membrane. SPase then cleaves the signal peptide to release the protein. SPase also functions at the terminal step of the twin-arginine translocase (Tat) pathway. The Tat pathway is functionally similar to the Sec pathway, but it recognizes signal peptides containing a highly conserved R-R motif, and its pre-protein cargo fold prior to translocation across the cytoplasmic membrane. But SPase has also relevant biological functions outside of mediating secretion. SPase is required for virulence. SPase is involved in the formation of the S-layer which is a crystalline-like array of proteins, glycoprotein, or both that coat the surface of the cell. SPase processes components of multimeric secretion systems. SPase plays an essential role in the assembly of multiple secretion systems through the processing of secretins, which are large, multimeric proteins that localize to the outer membrane); Bacillus anthracis, Clostridioides difficile [Walsh 2016]
- physiological function (type I signal peptidase (SPase) is an essential part of the secretion apparatus. Its proteolytic activity is required to release proteins from their N-terminal leader sequence, which remain membrane bound after the preprotein translocates across the cytoplasmic membrane. Before the protein achieves its mature form, the Sec machinery recognizes the signal peptide and translocates the pre-protein across the cytoplasmic membrane, during which time the lipophilic region of the signal peptide becomes embedded in the cytoplasmic membrane. SPase then cleaves the signal peptide to release the protein. SPase also functions at the terminal step of the twin-arginine translocase (Tat) pathway. The Tat pathway is functionally similar to the Sec pathway, but it recognizes signal peptides containing a highly conserved R-R motif, and its pre-protein cargo fold prior to translocation across the cytoplasmic membrane. But SPase has also relevant biological functions outside of mediating secretion. SPase is required for virulence. SPase processes components of multimeric secretion systems. SPase plays an essential role in the assembly of multiple secretion systems through the processing of secretins, which are large, multimeric proteins that localize to the outer membrane); Streptococcus pneumoniae, Streptococcus agalactiae, Corynebacterium diphtheriae, Actinomyces sp., Enterococcus sp., Escherichia coli, Streptococcus gallolyticus, Pseudomonas aeruginosa, Staphylococcus aureus, Bacillus cereus, Lacticaseibacillus rhamnosus, Streptococcus pyogenes, Enterococcus faecalis [Walsh 2016]
- physiological function (type I signal peptidase (SPase) is an essential part of the secretion apparatus. Its proteolytic activity is required to release proteins from their N-terminal leader sequence, which remain membrane bound after the preprotein translocates across the cytoplasmic membrane. Before the protein achieves its mature form, the Sec machinery recognizes the signal peptide and translocates the pre-protein across the cytoplasmic membrane, during which time the lipophilic region of the signal peptide becomes embedded in the cytoplasmic membrane. SPase then cleaves the signal peptide to release the protein. SPase also functions at the terminal step of the twin-arginine translocase (Tat) pathway. The Tat pathway is functionally similar to the Sec pathway, but it recognizes signal peptides containing a highly conserved R-R motif, and its pre-protein cargo fold prior to translocation across the cytoplasmic membrane. But SPase has also relevant biological functions outside of mediating secretion. SPase is required for virulence. The pathogenicity of Staphylococcus epidermidis relies almost solely on its ability to form biofilms. SPase processes components of multimeric secretion systems. SPase plays an essential role in the assembly of multiple secretion systems through the processing of secretins, which are large, multimeric proteins that localize to the outer membrane); Staphylococcus epidermidis [Walsh 2016]
- physiological function RNAi-mediated knockdown of the catalytic subunit gene results in high mortality. Sixty-nine per cent of dead nymphs died of abnormal moulting, corresponding to decreased activity of moulting fluid protease. Insects in the RNAi group experience a decline in food intake, and a decrease in the secretion of total protein and digestive enzymes from midgut tissues to the midgut lumen. The females produce fewer eggs and eggs with disrupted embryogenesis; Locusta migratoria manilensis [Zhang 2014]

Localisation:
- a favorable interaction can occur between the hydrophobic surface of SPase I and the bacterial membrane; Escherichia coli [Musial-Siwek 2008b]
- human signal peptide peptidase promotes the formation of hepatitis C virus non-enveloped particles and is captured on the viral membrane during assembly; Homo sapiens [Majeau 2005]
- two distinct stromal components are involved in post-translational transport of plastidic SPase I 1 (Plsp1) from Arabidopsis thaliana, which contains a single transmembrane domain. During import into isolated chloroplasts, Plsp1 is targeted to the membrane via a soluble intermediate in an ATP hydrolysis-dependent manner. Insertion of Plsp1 into isolated chloroplast membranes, by contrast, is found to occur by two distinct mechanisms. The first mechanism requires ATP hydrolysis and the protein conducting channel cpSecY1 and is strongly enhanced by exogenously added cpSecA1. The second mechanism is independent of nucleoside triphosphates and proteinaceous components but with a high frequency of mis-orientation. This unassisted insertion is inhibited by urea and stroma extract. During import-chase assays using intact chloroplasts, Plsp1 is incorporated into a soluble 700-kDa complex that co-migrates with the Cpn60 complex before inserting into the membrane. The transmembrane domain within Plsp1 is required for the cpSecA1-dependent insertion but is dispensable for association with the 700-kDa complex and also for unassisted membrane insertion. Cooperation of Cpn60 and cpSecA1 for proper membrane insertion of Plsp1 by cpSecY1. Mechanism of Plsp1 transport, overview. The lumenal portion of Plsp1 can spontaneously insert into the membrane from the cis-side, but this nonspecific event is prevented by integration into a large complex in the stroma that co-migrates with a chaperonin-60 (Cpn60) complex. Import of the Arabidopsis enzyme into isolated pea chloroplasts. The C-terminal portion of Plsp1 including catalytic residues is predicted to form a hydrophobic surface at the trans-side of the membrane. This folding is necessary for hydrolysis of peptide bonds near or in the membrane at the trans-side, although premature folding would lead to incorrect insertion from the cis-side; Arabidopsis thaliana [Endow 2015]
- cell membrane; Methanococcus voltae, Sulfurisphaera tokodaii, Escherichia coli, Bacillus subtilis, Saccharomyces cerevisiae [Zalucki 2017]
- cell membrane (integrative membrane protein); Staphylococcus aureus [Hazenbos 2017]
- cell membrane (the enzyme is an intergral membrane protein); Escherichia coli [Musik 2019]
- chloroplast (is evenly distributed in the envelope and thylakoids of developing chloroplasts in meristems, whereas it is mainly located in thylakoids of developed chloroplasts in leaf mesophyll); Arabidopsis thaliana [Shipman 2009]
- chloroplast (isoform Plsp1 is the main thylakoidal processing peptidase in Arabidopsis thaliana); Arabidopsis thaliana [Midorikawa 2014]
- chloroplast (isozyme Plsp1); Arabidopsis thaliana [Shipman-Roston 2010]
- chloroplast stroma; Pisum sativum [Muller 1992]
- chloroplast stroma (Plsp1 accumulates as a stromal intermediate before ATP hydrolysis-dependent membrane association); Arabidopsis thaliana [Endow 2015]
- cytoplasm; Escherichia coli, Bacillus subtilis, Saccharomyces cerevisiae [Novak 1988, Ichihara 1986, Bolhuis 1999, Dalbey 1997]
- cytoplasm (associated with the cytoplasmic membrane); Escherichia coli [Suciu 1997]
- cytoplasm (integral component of the cytoplasmic membrane); Escherichia coli [Dalbey 1992, Gallagher 2001]
- cytoplasm (transcytoplasmic signal peptidase anchored to the inner membrane); Escherichia coli [Kaderbhai 2008]
- cytoplasmic membrane; Streptococcus pneumoniae, Streptococcus agalactiae, Corynebacterium diphtheriae, Listeria monocytogenes, Actinomyces sp., Enterococcus sp., Escherichia coli, Streptococcus gallolyticus, Pseudomonas aeruginosa, Staphylococcus aureus, Staphylococcus epidermidis, Bacillus cereus, Lacticaseibacillus rhamnosus, Streptococcus pyogenes, Bacillus anthracis, Clostridioides difficile, Enterococcus faecalis [Walsh 2016]
- cytoplasmic membrane (amino-termial domain facing the cytoplasm and its carboxyl terminus facing the periplasm, only the second of three apolar domains has an essential function in membrane assembly); Escherichia coli [Dalbey 1987]
- cytoplasmic membrane (bacteria); Escherichia coli [Muller 1992]
- endoplasmic reticulum; Gallus gallus, Escherichia coli [Dalbey 1997, Luo 2009]
- endoplasmic reticulum (each subunit is anchored in the ER membrane by a single amino-terminal transmembrane domain in an N-cytoplasmic/C-exoplasmic orientation); Canis lupus familiaris [Shelness 1993]
- endoplasmic reticulum (membrane); Canis lupus familiaris [Shelness 1993]
- endoplasmic reticulum (rough ER microsomes); Gallus gallus, Canis lupus familiaris, Saccharomyces cerevisiae [Lively 1994, Muller 1992]
- extracellular; Pseudomonas aeruginosa [Engel 1998]
- inner membrane (Pcp1 is an integral part of the inner membrane); Saccharomyces cerevisiae [Michaelis 2005]
- membrane; Escherichia coli, Pseudomonas aeruginosa [Kuo 1993, Zwizinski 1980, Ichihara 1986, Waite 2012]
- membrane (archaeal enzyme cleaves the signal peptides from preproteins on the external face of the cytoplasmic membrane, thereby releasing the translocated protein from the membrane); Methanococcus voltae [Ng 2003]
- membrane (integral membrane protein); Escherichia coli, Gallus gallus, Saccharomyces cerevisiae [Tschantz 1994, Dalbey 1992, Dalbey 1991]
- membrane (it is anchored to the membrane by two transmembrane segments and is oriented with a short domain facing the cytoplasm and a large carboxyl-terminal domain exposed to the periplasmic space); Escherichia coli [Tschantz 1994]
- membrane (membrane topology of the 12000 and the 25000 MW subunit); Homo sapiens, Canis lupus familiaris [Kalies 1996]
- membrane (membrane-bound); Escherichia coli [Novak 1988, Paetzel 1998]
- membrane (signal peptide substrate remains in the bilayer and the enzyme active site functions at the membrane surface); Escherichia coli [De Bona 2011]
- membrane (the catalytic domain extends into the periplasmic space and is anchored to the membrane by two transmembrane segments located at the N-terminal end of the protein); Escherichia coli [Tschantz 1995]
- membrane (the enzyme is a transmembrane protein. Plsp1 accumulates as a stromal intermediate before ATP hydrolysis-dependent membrane association); Arabidopsis thaliana [Endow 2015]
- membrane (the enzyme is predicted to have a single transmembrane domain); Phormidium laminosum [Packer 1995]
- membrane (the enzyme spans the membrane twice, with its large carboxyl-terminal domain protruding into the periplasm); Escherichia coli [Dalbey 1991]
- membrane (transcytoplasmic signal peptidase anchored to the inner membrane); Escherichia coli [Kaderbhai 2008]
- membrane (transmembrane domain); Escherichia coli [Musial-Siwek 2008a]
- microsome; Gallus gallus, Canis lupus familiaris [Dalbey 1997]
- mitochondrial inner membrane; Saccharomyces cerevisiae [Nunnari 1993, Muller 1992]
- mitochondrial matrix; Rattus norvegicus, Saccharomyces cerevisiae, Neurospora crassa [Muller 1992]
- mitochondrion (inner membrane); Saccharomyces cerevisiae [Dalbey 1992]
- mitochondrion (mitochondrial inner membrane); Saccharomyces cerevisiae [Dalbey 1997]
- plasma membrane; Bradyrhizobium japonicum [Dalbey 1997]
- plasma membrane (associated with the cytoplasmic membrane); Escherichia coli [Suciu 1997]
- plasma membrane (integral membrane protein); Escherichia coli [Gallagher 2001, Klenotic 2000]
- plasma membrane (membrane-bound, carboxyterminal catalytic region which resides in the periplasmic space); Escherichia coli [Geukens 2004, Paetzel 1998]
- plasma membrane (the active site o the enzyme is located in the periplasm); Escherichia coli [Dalbey 1997]
- plastid (the location of Plsp1 may depend on the developmental stage of plastids and Plsp1 may have multiple functions. In premature chloroplasts where internal membranes are not fully developed yet, Plsp1 may catalyze complete maturation of Toc75 at envelope membranes. In mature chloroplasts, Plsp1 may be mainly located at the thylakoid membrane and process thylakoidal proteins); Arabidopsis thaliana [Inoue 2005]
- soluble; Escherichia coli [Musial-Siwek 2008b]
- thylakoid; Pisum sativum [Muller 1992]
- thylakoid (chloroplast); Pisum sativum [Muller 1992]
- thylakoid (isozyme Plsp1); Arabidopsis thaliana [Shipman-Roston 2010]
- thylakoid membrane; Arabidopsis thaliana [Endow 2015]

References:
[Packer 1995] Packer, J.C.L.; Andre, D.; Howe, C.J. Cloning and sequence analysis of a signal peptidase I from the thermophilic cyanobacterium Phormidium laminosum (1995), Plant Mol. Biol., 27, 199-204.
[Tschantz 1994] Tschantz, W.R.; Dalbey, R.E. Bacterial leader peptidase 1 (1994), Methods Enzymol., 244, 285-301.
[Lively 1994] Lively, M.O.; Newsome, A.L.; Nusier, M. Eukaryote microsomal signal peptidases (1994), Methods Enzymol., 244, 301-314.
[Nunnari 1993] Nunnari, J.; Fox, T.D.; Walter, P. A mitochondrial protease with two catalytic subunits of nonoverlapping specificities (1993), Science, 262, 1997-2004.
[Dalbey 1992] Dalbey, R.E.; von Heijne, G. Signal peptidases in prokaryotes and eukaryotes--a new protease family [published erratum appears in Trends Biochem Sci 1993 Jan;18(1):25] (1992), Trends Biochem. Sci., 17, 474-478.
[Dalbey 1991] Dalbey, R.E. Leader peptidase (1991), Mol. Microbiol., 51, 2855-2860.
[Muller 1992] Muller, M. Proteolysis in protein import and export: signal peptide processing in eu- and prokaryotes (1992), Experientia, 48, 118-129.
[Shelness 1993] Shelness, G.S.; Lin, L.; Nicchitta, C.V. Membrane topology and biogenesis of eukaryotic signal peptidase (1993), J. Biol. Chem., 268, 5201-5208.
[Kuo 1993] Kuo, D.W.; Chan, H.K.; Wilson, C.J.; Griffin, P.R.; Williams, H.; Knight, W.B. Escherichia coli leader peptidase: production of an active form lacking a requirement for detergent and development of peptide substrates (1993), Arch. Biochem. Biophys., 303, 274-280.
[Tschantz 1995] Tschantz, W.R.; Paetzel, M.; Cao, G.; Suciu, D.; Inouye, M.; Dalbey, R.E. Characterization of a soluble, catalytically active form of Escherichia coli leader peptidase: requirement of detergent or phospholipid for optimal activity (1995), Biochemistry, 34, 3935-3941.
[Kalies 1996] Kalies, K.U.; Hartmann, E. Membrane topology of the 12- and the 25-kDa subunits of the mammalian signal peptidase complex (1996), J. Biol. Chem., 271, 3925-3929.
[Zwizinski 1980] Zwizinski, C.; Wickner, W. Purification and characterization of leader (signal) peptidase from Escherichia coli (1980), J. Biol. Chem., 255, 7973-7977.
[Dalbey 1987] Dalbey, R.E.; Wickner, W. Leader peptidase of Escherichia coli: critical role of a small domain in membrane assembly (1987), Science, 235, 783-787.
[Novak 1988] Novak, P.; Dev, I.K. Degradation of a signal peptide by protease IV and oligopeptidase A (1988), J. Bacteriol., 170, 5067-5075.
[Geukens 2004] Geukens, N.; Frederix, F.; Reekmans, G.; Lammertyn, E.; Van Mellaert, L.; Dehaen, W.; Maes, G.; Anne, J. Analysis of type I signal peptidase affinity and specificity for preprotein substrates (2004), Biochem. Biophys. Res. Commun., 314, 459-467.
[Gallagher 2001] Gallagher, J.; Kaderbhai, N.N.; Kaderbhai, M.A. Kinetic constants of signal peptidase I using cytochrome b5 as a precursor substrate (2001), Biochim. Biophys. Acta, 1550, 1-5.
[Ng 2003] Ng, S.Y.M.; Jarrell, K.F. Cloning and characterization of archael type I signal peptidase from Methanococcus voltae (2003), J. Bacteriol., 185, 5936-5942.
[Ichihara 1986] Ichihara, S.; Suzuki, T.; Suzuki, M.; Mizushima, S. Molecular cloning and sequencing of the sppA gene and characterization of the encoded protease IV, a signal peptide peptidase, of Escherichia coli (1986), J. Biol. Chem., 261, 9405-9411.
[Engel 1998] Engel, L.S.; Hill, J.M.; Caballero, A.R.; Green, L.C.; O'Callaghan, R.J. Protease IV, a unique extracellular protease and virulence factor from Pseudomonas aeruginosa (1998), J. Biol. Chem., 273, 16792-16797.
[Bolhuis 1999] Bolhuis, A.; Matzen, A.; Hyyrylainen, H.L.; Kontinen, V.P.; Meima, R.; Chapuis, J.; Venema, G.; Bron, S.; Freudl, R.; van Dijl, J.M. Signal peptide peptidase- and ClpP-like proteins of Bacillus subtilis required for efficient translocation and processing of secretory proteins (1999), J. Biol. Chem., 274, 24585-24592.
[Klenotic 2000] Klenotic, P.A; Carlos, J.L.; Samuelson, J.C.; Schuenemann, T.A.; Tschantz, W.R.; Paetzel, M.; Strynadka, N.C.J.; Dalbey, R.E. The role of the conserved box E residues in the active site of the Escherichia coli type I signal peptidase (2000), J. Biol. Chem., 275, 6490-6498.
[Paetzel 1998] Paetzel, M.; Dalbey, R.E.; Strynadka, N.C.J. Crystal structures of a bacterial signal peptidase in complex with a beta-lactam inhibitor (1998), Nature, 396, 186-190.
[Suciu 1997] Suciu, D.; Chatterjee, S.; Inouye, M. Catalytic efficiency of signal peptidase I of Escherichia coli is comparable to that of members of the serine protease family (1997), Protein Eng., 10, 1057-1060.
[Dalbey 1997] Dalbey, R.E.; Lively, M.O.; Bron,S.; Van Diijl, J.M. The chemistry and enzymology of the type I signal peptidases (1997), Protein Sci., 6, 1129-1138.
[Michaelis 2005] Michaelis, G.; Esser, K.; Tursun, B.; Stohn, J.P.; Hanson, S.; Pratje, E. Mitochondrial signal peptidases of yeast: the rhomboid peptidase Pcp1 and its substrate cytochrome c peroxidase (2005), Gene, 354, 58-63.
[Inoue 2005] Inoue, K.; Baldwin, A.J.; Shipman, R.L.; Matsui, K.; Theg, S.M.; Ohme-Takagi, M. Complete maturation of the plastid protein translocation channel requires a type I signal peptidase (2005), J. Cell Biol., 171, 425-430.
[Majeau 2005] Majeau, N.; Gagne, V.; Bolduc, M.; Leclerc, D. Signal peptide peptidase promotes the formation of hepatitis C virus non-enveloped particles and is captured on the viral membrane during assembly (2005), J. Gen. Virol., 86, 3055-3064.
[Musial-Siwek 2008a] Musial-Siwek, M.; Kendall, D.A.; Yeagle, P.L. Solution NMR of signal peptidase, a membrane protein (2008), Biochim. Biophys. Acta, 1778, 937-944.
[Musial-Siwek 2008b] Musial-Siwek, M.; Yeagle, P.L.; Kendall, D.A. A small subset of signal peptidase residues are perturbed by signal peptide binding (2008), Chem. Biol. Drug Des., 72, 140-146.
[Shipman 2009] Shipman, R.L.; Inoue, K. Suborganellar localization of plastidic type I signal peptidase 1 depends on chloroplast development (2009), FEBS Lett., 583, 938-942.
[Kaderbhai 2008] Kaderbhai, N.N.; Harding, V.; Kaderbhai, M.A. Signal peptidase I-mediated processing of an engineered mammalian cytochrome b(5) precursor is an exocytoplasmic post-translocational event in Escherichia coli (2008), Mol. Membr. Biol., 25, 388-399.
[Luo 2009] Luo, C.; Roussel, P.; Dreier, J.; Page, M.G.; Paetzel, M. Crystallographic analysis of bacterial signal peptidase in ternary complex with arylomycin A2 and a beta-sultam inhibitor (2009), Biochemistry, 48, 8976-8984.
[Taheri 2010] Taheri, T.; Salmanian, A.H.; Gholami, E.; Doustdari, F.; Zahedifard, F.; Rafati, S. Leishmania major: Disruption of signal peptidase type I and its consequences on survival, growth and infectivity (2010), Exp. Parasitol., 126, 135-145.
[Rao 2009] Rao, S.; Bockstael, K.; Nath, S.; Engelborghs, Y.; Anne, J.; Geukens, N. Enzymatic investigation of the Staphylococcus aureus type I signal peptidase SpsB - implications for the search for novel antibiotics (2009), FEBS J., 276, 3222-3234.
[Bockstael 2009a] Bockstael, K.; Geukens, N.; Rao, C.V.; Herdewijn, P.; Anne, J.; Van Aerschot, A. An easy and fast method for the evaluation of Staphylococcus epidermidis type I signal peptidase inhibitors (2009), J. Microbiol. Methods, 78, 231-237.
[Bockstael 2009b] Bockstael, K.; Geukens, N.; Van Mellaert, L.; Herdewijn, P.; Anne, J.; Van Aerschot, A. Evaluation of the type I signal peptidase as antibacterial target for biofilm-associated infections of Staphylococcus epidermidis (2009), Microbiology, 155, 3719-3729.
[Shipman-Roston 2010] Shipman-Roston, R.L.; Ruppel, N.J.; Damoc, C.; Phinney, B.S.; Inoue, K. The significance of protein maturation by plastidic type I signal peptidase 1 for thylakoid development in Arabidopsis chloroplasts (2010), Plant Physiol., 152, 1297-1308.
[De Bona 2011] De Bona, P.; Deshmukh, L.; Gorbatyuk, V.; Vinogradova, O.; Kendall, D.A. Structural studies of a signal peptide in complex with signal peptidase I cytoplasmic domain: The stabilizing effect of membrane-mimetics on the acquired fold (2011), Proteins, 80, 807-817.
[Zhang 2014] Zhang, W.; Xia, Y. ER type I signal peptidase subunit (LmSPC1) is essential for the survival of Locusta migratoria manilensis and affects moulting, feeding, reproduction and embryonic development (2014), Insect Mol. Biol., 23, 269-285.
[Ollinger 2012] Ollinger, J.; OMalley, T.; Ahn, J.; Odingo, J.; Parish, T. Inhibition of the sole type I signal peptidase of Mycobacterium tuberculosis is bactericidal under replicating and nonreplicating conditions (2012), J. Bacteriol., 194, 2614-2619.
[Waite 2012] Waite, R.D.; Rose, R.S.; Rangarajan, M.; Aduse-Opoku, J.; Hashim, A.; Curtis, M.A. Pseudomonas aeruginosa possesses two putative type I signal peptidases, LepB and PA1303, each with distinct roles in physiology and virulence (2012), J. Bacteriol., 194, 4521-4536.
[Renier 2015] Renier, S.; Chafsey, I.; Chambon, C.; Caccia, N.; Charbit, A.; HÃebraud, M.; Desvaux, M. Contribution of the multiple Type I signal peptidases to the secretome of Listeria monocytogenes: Deciphering their specificity for secreted exoproteins by exoproteomic analysis (2015), J. Proteomics, 117, 95-105.
[Midorikawa 2014] Midorikawa, T.; Endow, J.K.; Dufour, J.; Zhu, J.; Inoue, K. Plastidic type I signal peptidase 1 is a redox-dependent thylakoidal processing peptidase (2014), Plant J., 80, 592-603.
[Yeh 2018] Yeh, C.H.; Walsh, S.I.; Craney, A.; Tabor, M.G.; Voica, A.F.; Adhikary, R.; Morris, S.E.; Romesberg, F.E. Optimization of a beta-lactam scaffold for antibacterial activity via the inhibition of bacterial type I signal peptidase (2018), ACS Med. Chem. Lett., 9, 376-380 .
[Zalucki 2017] Zalucki, Y.M.; Jennings, M.P. Signal peptidase I processed secretory signal sequences selection for and against specific amino acids at the second position of mature protein (2017), Biochem. Biophys. Res. Commun., 483, 972-977 .
[Musik 2019] Musik, J.E.; Zalucki, Y.M.; Day, C.J.; Jennings, M.P. Efficient function of signal peptidase 1 of Escherichia coli is partly determined by residues in the mature N-terminus of exported proteins (2019), Biochim. Biophys. Acta, 1861, 1018-1022 .
[Walsh 2016] Walsh, S.I.; Craney, A.; Romesberg, F.E. Not just an antibiotic target exploring the role of type I signal peptidase in bacterial virulence (2016), Bioorg. Med. Chem., 24, 6370-6378 .
[Bochtler 2018] Bochtler, M.; Mizgalska, D.; Veillard, F.; Nowak, M.L.; Houston, J.; Veith, P.; Reynolds, E.C.; Potempa, J. The Bacteroidetes Q-rule pyroglutamate in signal peptidase I substrates (2018), Front. Microbiol., 9, 230 .
[Endow 2015] Endow, J.K.; Singhal, R.; Fernandez, D.E.; Inoue, K. Chaperone-assisted post-translational transport of plastidic type I signal peptidase 1 (2015), J. Biol. Chem., 290, 28778-28791 .
[Hazenbos 2017] Hazenbos, W.L.; Skippington, E.; Tan, M.W. Staphylococcus aureus type I signal peptidase essential or not essential, thats the question (2017), Microb. Cell, 4, 108-111 .
[Aynapudi 2017] Aynapudi, J.; El-Rami, F.; Ge, X.; Stone, V.; Zhu, B.; Kitten, T.; Xu, P. Involvement of signal peptidase I in Streptococcus sanguinis biofilm formation (2017), Microbiology, 163, 1306-1318 .